Operon: glgBXCAP
Species: Escherichia coli K-12 MG1655
Database: RegulonDB 14.5
Location: 3564134-3573502, reverse strand
Promoter sequences: the transcription start is the capital letter

Genes in order:
1. glgB (b3432): 1,4-α-glucan branching enzyme
2. glgX (b3431): limit dextrin α-1,6-glucohydrolase
3. glgC (b3430): glucose-1-phosphate adenylyltransferase
4. glgA (b3429): glycogen synthase
5. glgP (b3428): glycogen phosphorylase

Transcription units:
- glgB, glgX, glgC, glgA, glgP, from promoter glgBp (sigma70), start -155 from glgB, sequence taagcgcagatgtttcatgatttaccgggagttaaatagagcattggctattctttaaggGtggctgaatacatgagtatt; activated by PhoP-phosphorylated; ends at a mapped terminator. Strong evidence, PMID 21029047.
- glgA, glgP, from promoter glgAp (sigma70), start -359 from glgA, sequence gtggtgccggaactggatatgtacgatcgcaattggccaattcgcacctacaatgaatcaTtaccgccagcgaaattcgtg; activated by PhoP-phosphorylated; ends at a mapped terminator. Weak evidence, PMID 21029047.
- glgC, glgA, glgP, from promoter glgCp1 (sigma70), start -61 from glgC, sequence ctggggagtggcacgccattcccccattcgctggagaggataacccagtgattacggctgTctggcagggacctgcacacg; activated by ppGpp, CRP-cyclic-AMP; repressed by carbon storage regulator CsrA; ends at a mapped terminator. Weak evidence, PMID 2975249, 2468650, 8576033, 352487, 19702577, 18430135.
- glgC, glgA, glgP, from promoter glgCp2, start -127 from glgC, sequence tgctctcggatcgctttttgatcgcaattaacgccacgcttgaggtaacagagattgtttTacctgctggggagtggcacg; activated by ppGpp; repressed by carbon storage regulator CsrA; ends at a mapped terminator. Weak evidence, PMID 2975249, 2468650, 8576033, 352487, 19702577, 18430135.
- glgC, glgA, glgP, from promoter glgCp3 (sigma38), start -243 from glgC, sequence tttggtggagaatcgctggtgggaagaaggcgacggcaatgtccgttggctaaatcgataTgctcaacctttaagcacgga; repressed by carbon storage regulator CsrA; ends at a mapped terminator. Weak evidence, PMID 2975249, 2468650, 8576033, 352487, 19702577, 18430135.
